Organism: Chlamydia felis (strain Fe/C-56) (Chlamydophila felis)

Sub-pathway: dUMP from dCTP (dUTP route)
Step 1 of 2: dCTP deaminase, gene dcd (CF0603), UniProt Q254B3, EC 3.5.4.13
  dCTP + H2O + H(+) = dUTP + NH4(+) [RHEA:22680]
  Evidence for the pathway: by sequence model
Step 2 of 2: Deoxyuridine 5'-triphosphate nucleotidohydrolase, gene dut (CF0659), UniProt Q253V7, EC 3.6.1.23
  dUTP + H2O = dUMP + diphosphate + H(+) [RHEA:10248]
  Cofactors: Mg(2+)
  Evidence for the pathway: by sequence model

Pathway: dUMP biosynthesis (pyrimidine metabolism) in Chlamydia felis (strain Fe/C-56) (Chlamydophila felis).
